MNXR123104: dihydrolipoyl acetyltransferase

Reaction: acetyl-CoA + a [pyruvate dehydrogenase E2 protein] N6-dihydrolipoyl-L-lysine = CoA + a [pyruvate dehydrogenase E2 protein] N6-S-acetyldihydrolipoyl-L-lysine
Mass and charge balanced.
Compounds:
- acetyl-CoA (MNXM1104266; chebi:57288), C23H34N7O17P3S, charge -4, SMILES CC(=O)SCCNC(=O)CCNC(=O)[C@H](O)C(C)(C)COP(=O)([O-])OP(=O)([O-])OC[C@H]1O[C@@H](N2C=NC3=C2N=CN=C3N)[C@H](O)[C@@H]1OP(=O)([O-])[O-]
- a [pyruvate dehydrogenase E2 protein] N6-dihydrolipoyl-L-lysine (MNXM12830; metacycM:Pyruvate-dehydrogenase-dihydrolipoate), C15H28N2O2S2*2, charge 0, SMILES [*]CC(=O)C(CCCCNC(=O)CCCCC(S)CCS)N[*]
- CoA (MNXM727276; chebi:57287), C21H32N7O16P3S, charge -4, SMILES CC(C)(COP(=O)([O-])OP(=O)([O-])OC[C@H]1O[C@@H](N2C=NC3=C2N=CN=C3N)[C@H](O)[C@@H]1OP(=O)([O-])[O-])[C@@H](O)C(=O)NCCC(=O)NCCS
- a [pyruvate dehydrogenase E2 protein] N6-S-acetyldihydrolipoyl-L-lysine (MNXM9069; metacycM:Pyruvate-dehydrogenase-acetylDHlipoyl), C17H30N2O3S2*2, charge 0, SMILES [*]CC(=O)[C@H](CCCCNC(=O)CCCCC(S)CCSC(C)=O)N[*]
EC numbers: 2.3.1.12 (dihydrolipoyllysine-residue acetyltransferase)

The same reaction in each source database:
- MetaCyc RXN0-1133: acetyl-CoA + a [pyruvate dehydrogenase E2 protein] N6-dihydrolipoyl-L-lysine <= coenzyme A + a [pyruvate dehydrogenase E2 protein] N6-S-acetyldihydrolipoyl-L-lysine
- ModelSEED rxn25978 (dihydrolipoyl acetyltransferase; Dihydrolipoamide S-acetyltransferase; Lipoate acetyltransferase; RXN0-1133.c; Thioltransacetylase A; acetyl-CoA:dihydrolipoamide S-acetyltransferase; acetyl-CoA:enzyme 6-N-(dihydrolipoyl)lysine S-acetyltransferase; acetyl-CoA:enzyme N6-(dihydrolipoyl)lysine S-acetyltransferase; dihydrolipoamide S-acetyltransferase; dihydrolipoate acetyltransferase; dihydrolipoic transacetylase; dihydrolipoyllysine-residue acetyltransferase; enzyme-dihydrolipoyllysine:acetyl-CoA S-acetyltransferase; lipoate acetyltransferase; lipoate transacetylase; lipoic acetyltransferase; lipoic acid acetyltransferase; lipoic transacetylase; lipoylacetyltransferase; thioltransacetylase A; transacetylase X): Acetyl-CoA + Pyruvate-dehydrogenase-dihydrolipoate = CoA + Pyruvate-dehydrogenase-acetylDHlipoyl
- ModelSEED rxn28551 (Lipoate acetyltransferase; Dihydrolipoamide S-acetyltransferase; RXN0-1133.d; Thioltransacetylase A; acetyl-CoA:dihydrolipoamide S-acetyltransferase; acetyl-CoA:enzyme 6-N-(dihydrolipoyl)lysine S-acetyltransferase; acetyl-CoA:enzyme N6-(dihydrolipoyl)lysine S-acetyltransferase; dihydrolipoamide S-acetyltransferase; dihydrolipoate acetyltransferase; dihydrolipoic transacetylase; dihydrolipoyl acetyltransferase; dihydrolipoyllysine-residue acetyltransferase; enzyme-dihydrolipoyllysine:acetyl-CoA S-acetyltransferase; lipoate acetyltransferase; lipoate transacetylase; lipoic acetyltransferase; lipoic acid acetyltransferase; lipoic transacetylase; lipoylacetyltransferase; thioltransacetylase A; transacetylase X): Acetyl-CoA + Pyruvate-dehydrogenase-dihydrolipoate = CoA + Pyruvate-dehydrogenase-acetylDHlipoyl
- ModelSEED rxn28552 (Lipoate acetyltransferase; Dihydrolipoamide S-acetyltransferase; RXN0-1133.m; Thioltransacetylase A; acetyl-CoA:dihydrolipoamide S-acetyltransferase; acetyl-CoA:enzyme 6-N-(dihydrolipoyl)lysine S-acetyltransferase; acetyl-CoA:enzyme N6-(dihydrolipoyl)lysine S-acetyltransferase; dihydrolipoamide S-acetyltransferase; dihydrolipoate acetyltransferase; dihydrolipoic transacetylase; dihydrolipoyl acetyltransferase; dihydrolipoyllysine-residue acetyltransferase; enzyme-dihydrolipoyllysine:acetyl-CoA S-acetyltransferase; lipoate acetyltransferase; lipoate transacetylase; lipoic acetyltransferase; lipoic acid acetyltransferase; lipoic transacetylase; lipoylacetyltransferase; thioltransacetylase A; transacetylase X): Acetyl-CoA + Pyruvate-dehydrogenase-dihydrolipoate = CoA + Pyruvate-dehydrogenase-acetylDHlipoyl
- ModelSEED rxn38514 (RXN0-1133.e; Dihydrolipoamide S-acetyltransferase; Lipoate acetyltransferase; Thioltransacetylase A; acetyl-CoA:dihydrolipoamide S-acetyltransferase; acetyl-CoA:enzyme 6-N-(dihydrolipoyl)lysine S-acetyltransferase; acetyl-CoA:enzyme N6-(dihydrolipoyl)lysine S-acetyltransferase; dihydrolipoamide S-acetyltransferase; dihydrolipoate acetyltransferase; dihydrolipoic transacetylase; dihydrolipoyl acetyltransferase; dihydrolipoyllysine-residue acetyltransferase; enzyme-dihydrolipoyllysine:acetyl-CoA S-acetyltransferase; lipoate acetyltransferase; lipoate transacetylase; lipoic acetyltransferase; lipoic acid acetyltransferase; lipoic transacetylase; lipoylacetyltransferase; thioltransacetylase A; transacetylase X): Acetyl-CoA + Pyruvate-dehydrogenase-dihydrolipoate = CoA + Pyruvate-dehydrogenase-acetylDHlipoyl
